Reaction: diphosphate + Pantoyl-gamma-amino-beta-hydroxybutyric acid + AMP = ATP + 4-amino-3-hydroxybutanoate + (R)-pantoate
Not balanced or not checked.
Compounds:
- diphosphate (MNXM11; chebi:33019), HO7P2, charge -3, SMILES [H]OP(=O)([O-])OP(=O)([O-])[O-]
- Pantoyl-gamma-amino-beta-hydroxybutyric acid (MNXM168828; sabiorkM:22851)
- AMP (MNXM728294; chebi:456215), C10H12N5O7P, charge -2, SMILES NC1=NC=NC2=C1N=CN2[C@@H]1O[C@H](COP(=O)([O-])[O-])[C@@H](O)[C@H]1O
- ATP (MNXM3; chebi:30616), C10H12N5O13P3, charge -4, SMILES NC1=NC=NC2=C1N=CN2[C@@H]1O[C@H](COP(=O)([O-])OP(=O)([O-])OP(=O)([O-])[O-])[C@@H](O)[C@H]1O
- 4-amino-3-hydroxybutanoate (MNXM4592; chebi:57630), C4H9NO3, charge 0, SMILES [NH3+]CC(O)CC(=O)[O-]
- (R)-pantoate (MNXM593; chebi:15980), C6H11O4, charge -1, SMILES CC(C)(CO)[C@@H](O)C(=O)[O-]

The same reaction in each source database:
- SABIO-RK: ATP + (R)-Pantoate + 4-Amino-3-hydroxybutanoate = Diphosphate + AMP + Pantoyl-gamma-amino-beta-hydroxybutyric acid

Names: pantoate--beta-alanine ligase (AMP-forming)
EC numbers: 6.3.2.1 (pantoate--beta-alanine ligase (AMP-forming))
Source identifiers: SABIO-RK 7764
MetaNetX MNXR133454
